Curated chemical-gene interactions, Comparative Toxicogenomics Database
Organism: Capra hircus

The compound results in increased expression of protein:
- CASP3, DDIT3, HSPA5 (PMID 28011299)

The compound results in increased expression of protein modified form:
- ERN1, MAP1LC3A (PMID 28011299)

The compound results in decreased expression of protein:
- BCL2 (PMID 28011299)

Interactions in context:
- AIFM1 protein inhibits the reaction [the compound results in increased expression of MAP1LC3A protein modified form] (PMID 28011299)
- AIFM1 protein promotes the reaction [the compound results in increased expression of DDIT3 protein] (PMID 28011299)
- AIFM1 protein promotes the reaction [the compound results in increased expression of ERN1 protein modified form] (PMID 28011299)
- AIFM1 protein promotes the reaction [the compound results in increased expression of HSPA5 protein] (PMID 28011299)
- the compound results in increased expression of and affects the localization of AIFM1 protein (PMID 28011299)
- benzyloxycarbonyl-valyl-alanyl-aspartyl-fluoromethane analog inhibits the reaction [the compound results in increased expression of CASP3 protein] (PMID 28011299)

Effects on cell and tissue processes:
- AIFM1 protein promotes the reaction [the compound results in increased positive regulation of apoptotic process], in Leydig Cells, Cell Line (PMID 28011299)
- the compound results in increased positive regulation of apoptotic process, in Leydig Cells, Cell Line (PMID 28011299)
- AIFM1 protein inhibits the reaction [the compound results in increased positive regulation of autophagy], in Leydig Cells, Cell Line (PMID 28011299)
- the compound results in increased positive regulation of autophagy, in Leydig Cells, Cell Line (PMID 28011299)
- the compound results in increased response to endoplasmic reticulum stress, in Leydig Cells, Cell Line (PMID 28011299)

Compound: Zearalenone (MeSH D015025)
